Escherichia_coli_MG1655_HMOs (BioModels MODEL2405300001): Polycyclic aromatic hydrocarbon degradation
Organism: Escherichia coli
1 reaction.
The model assigns no subsystems; reactions are grouped by the KEGG pathway of their KEGG reaction, so a group may be only a fragment of its pathway.

1. Protocatechuate 3 4 dioxygenase (PCADYOX), EC 1.13.11.3
   3,4-Dihydroxybenzoate + O2 -> Cis,cis-Butadiene-1,2,4-tricarboxylate + 2 H+  (cytosol)